Pathway figure: Protein-protein interaction (PPI) analysis (A) PPI network analyzed through STRING web site (www
Paper: High-dose ascorbic acid synergizes with anti-PD1 therapy in non-small cell lung cancer in vitro and in vivo models. Hak Su Kim, et al. Front Immunol. 2024;15(NA). PMC11783322, F6
Candidate Homo sapiens genes, from OCR of the figure and alias matching: HT, MAPK14, MAPK3, KRAS, WAS, NCK1, RHOA, ARPC1A

Caption: Protein-protein interaction (PPI) analysis (A) PPI network analyzed through STRING web site (www.String-db.org, PPI enrichment p < 7.74e-7), using as input data that immune system-related genes (90 genes, BTO:0005810) among the differentially expressed genes (DEGs, 442 genes) in cluster 1. Red nodes (3 genes) denote proteins implicated in the B cell receptor signaling pathway (KEGG pathways, mmu04662), and blue nodes (4 genes) denote proteins implicated in the T cell receptor signaling pathway (KEGG pathways, mmu04660). (B) PPI network analyzed through STRING web site (PPI enrichment p < 1.0e-16), using as input data that immune system-related genes (124 genes, BTO:0005810) among the DEGs (615 genes) in cluster 3. Red nodes (6 genes) denote proteins implicated in the B cell receptor signaling pathway (KEGG pathways, mmu04662), blue nodes (7 genes) denote proteins implicated in the T cell receptor signaling pathway (KEGG pathways, mmu04660), green nodes (9 genes) denote proteins implicated in the Fc gamma R-mediated phagocytosis (KEGG pathways, mmu04666), and yellow nodes (7 genes) denote proteins implicated in Natural killer (NK) cell mediated cytotoxicity (KEGG pathways, mmu04650). Line thickness indicated the strength of data support
